MNXR175302: fatty acylamidase

Reaction: Monocarboxylates (MNXM570634) + NH4(+) (MNXM729302) = Monocarboxylic-Acid-Amides (MNXM570635) + H2O (WATER)
Not balanced or not checked.
EC numbers: 3.5.1.4 (amidase)

The same reaction in each source database:
- ModelSEED rxn19150 (fatty acylamidase; AMIDASE-RXN.c; N-acetylaminohydrolase; N-acetylaminohydrolase (ambiguous); acylamidase; acylamide amidohydrolase; acylase; acylase (misleading); amidase; amidohydrolase; amidohydrolase (ambiguous); deaminase; deaminase (ambiguous)): H2O + Monocarboxylic-Acid-Amides = NH3 + Monocarboxylates
- ModelSEED rxn38038 (deaminase; AMIDASE-RXN.d; N-acetylaminohydrolase; N-acetylaminohydrolase (ambiguous); acylamidase; acylamide amidohydrolase; acylase; acylase (misleading); amidase; amidohydrolase; amidohydrolase (ambiguous); deaminase (ambiguous); fatty acylamidase): H2O + Monocarboxylic-Acid-Amides = NH3 + Monocarboxylates
- ModelSEED rxn38039 (deaminase; AMIDASE-RXN.e; N-acetylaminohydrolase; N-acetylaminohydrolase (ambiguous); acylamidase; acylamide amidohydrolase; acylase; acylase (misleading); amidase; amidohydrolase; amidohydrolase (ambiguous); deaminase (ambiguous); fatty acylamidase): H2O + Monocarboxylic-Acid-Amides = NH3 + Monocarboxylates
- ModelSEED rxn43102: H2O + Monocarboxylic-Acid-Amides = NH4+ + Monocarboxylates
